An enzyme class
Reactions measured:
- ATP + 2,3-Dihydroxybenzoate <-> Diphosphate + (2,3-Dihydroxybenzoyl)adenylate
- 5-Hydroxyindoleacetate <-> 5-Hydroxyindoleacetylglycine
- ATP + 2 Actin <-> ADP + Phosphate + Actin dimer
- GTP + 2 Actin <-> Phosphate + GDP + Actin dimer
- ATP + L-Phenylalanine <-> Diphosphate + (L-Phenyl)adenylate
- ATP + L-Serine <-> Diphosphate + (L-Seryl)adenylate
- ATP + Anthranilate <-> Diphosphate + 2-Aminobenzoyl-AMP
- ATP + Salicylate <-> Diphosphate + Salicyl-AMP
- ATP + 2-Chlorobenzoate <-> Diphosphate + 2-Chlorobenzoyl-AMP
- ATP + 4-Chlorobenzoate <-> Diphosphate + 4-Chlorobenzoyl-AMP
- ATP + Benzoate <-> Diphosphate + Benzoyl-AMP
- ATP + 3-Aminobenzoate <-> Diphosphate + 3-Aminobenzoyl-AMP
- ATP + 4-Aminobenzoate <-> Diphosphate + 4-Aminobenzoyl-AMP
- ATP + Glutamine + Indolebutyric acid <-> Diphosphate + AMP + (Indol-3-yl)butanoyl-glutamine
- ATP + Cysteine + Indolebutyric acid <-> Diphosphate + AMP + (Indol-3-yl)butanoyl-cysteine
- ATP + Histidine + Indolebutyric acid <-> Diphosphate + AMP + (Indol-3-yl)butanoyl-histidine
- ATP + Methionine + Indolebutyric acid <-> Diphosphate + AMP + (Indol-3-yl)butanoyl-methionine
- ATP + Tyrosine + Indolebutyric acid <-> Diphosphate + AMP + (Indol-3-yl)butanoyl-tyrosine
- ATP + Glutamine + Indole-3-acetate <-> Diphosphate + AMP + (Indol-3-yl)acetyl-glutamine
- ATP + Glutamine + Indolepyruvate <-> Diphosphate + AMP + (Indol-3-yl)pyruvyl-glutamine
- ATP + Indolebutyric acid + Asparagine <-> Diphosphate + AMP + (Indol-3-yl)butanoyl-asparagine
- ATP + Indolebutyric acid + Aspartate <-> Diphosphate + AMP + (Indol-3-yl)butanoyl-aspartate
- ATP + Glutamate + Indolebutyric acid <-> Diphosphate + AMP + (Indol-3-yl)butanoyl-glutamate

EC 6.3.2, Acid--amino-acid ligases (peptide synthases) (SABIO-RK enzyme)
Class: Ligases > Forming carbon-nitrogen bonds > Acid--amino-acid ligases (peptide synthases)